Regulon: Zur regulon
Organism: Desulfovibrio desulfuricans G20
Source: RegPrecise 3
Regulator type: Transcription factor
Regulation mode: repressor
Size: 4 genes in 1 operons
Method: comparative genomics reconstruction; positions are relative to the first gene's start codon
Biological process: Zinc homeostasis
Effector: Zinc ion, (Zn2+)
Regulator family: FUR
Regulator locus tag: Dde_2211
Regulog: Zur - Desulfovibrionales

Regulated operons:
- znuA-znuC-znuB-zur. Site: ATGCAACTGAGTTGCAT at -48 (score 6.5). Genes: znuA (Dde_2208): Zinc ABC transporter, periplasmic-binding protein ZnuA; znuC (Dde_2209): Zinc ABC transporter, ATP-binding protein ZnuC; znuB (Dde_2210): Zinc ABC transporter, inner membrane permease protein ZnuB; zur (Dde_2211): Zinc uptake regulation protein Zur.
